Cobalt sulfate
KEGG compound C19215
Also called: Cobalt(II) sulfate

Properties
- Formula: CoSO4. 7H2O
- Exact mass: 280.9589
- Mol weight: 281.11

Cross-references
- CAS: 10026-24-1
- PubChem: 124489887
- ChEBI: 53470
